Type: synthetic organic

Targets:
- H1 receptor [HRH1] (antagonist, inverse agonist; pKd 8.4-9.1; human; PMID 8935801, 9794809, 7925364, 12626648)
- H4 receptor [HRH4] (antagonist; pKd 7.5; human; PMID 11179435)

Ligand: [3H]pyrilamine